MNXR104202: Galactose/N-acetylglucosamine 6-O-sulfotransferase, Golgi apparatus

Reaction: adenosine 3',5'-bisphosphate (MNXM1103458) + Keratan sulfate II (core 2-linked) (MNXM7463) = 3'-phosphoadenylyl sulfate (MNXM1104555) + Keratan sulfate II biosynthesis, precursor 10 (MNXM12009)
Not balanced or not checked.
Compounds:
- adenosine 3',5'-bisphosphate (MNXM1103458; chebi:58343), C10H11N5O10P2, charge -4, SMILES NC1=NC=NC2=C1N=CN2[C@@H]1O[C@H](COP(=O)([O-])[O-])[C@@H](OP(=O)([O-])[O-])[C@H]1O
- Keratan sulfate II (core 2-linked) (MNXM7463; biggM:ksii_core2)
- 3'-phosphoadenylyl sulfate (MNXM1104555; chebi:58339), C10H11N5O13P2S, charge -4, SMILES NC1=NC=NC2=C1N=CN2[C@@H]1O[C@H](COP(=O)([O-])OS(=O)(=O)[O-])[C@@H](OP(=O)([O-])[O-])[C@H]1O
- Keratan sulfate II biosynthesis, precursor 10 (MNXM12009; biggM:ksii_core2_pre10)

The same reaction in each source database:
- BiGG S6T3g (Galactose/N-acetylglucosamine 6-O-sulfotransferase, Golgi apparatus): H+ + Keratan sulfate II (core 2-linked) + Adenosine 3',5'-bisphosphate = Keratan sulfate II biosynthesis, precursor 10 + 3'-Phosphoadenylyl sulfate
